Organism: Xylella fastidiosa (strain 9a5c)

Sub-pathway: pyridoxine 5'-phosphate from D-erythrose 4-phosphate
Step 3 of 5: Phosphoserine aminotransferase, gene serC (XF_2326), UniProt Q9PB19, EC 2.6.1.52
  O-phospho-L-serine + 2-oxoglutarate = 3-phosphooxypyruvate + L-glutamate [RHEA:14329]
  4-(phosphooxy)-L-threonine + 2-oxoglutarate = (R)-3-hydroxy-2-oxo-4-phosphooxybutanoate + L-glutamate [RHEA:16573]
  Cofactors: pyridoxal 5'-phosphate
  Location: Cytoplasm
  Evidence for the pathway: by sequence model
Step 4 of 5: 4-hydroxythreonine-4-phosphate dehydrogenase, gene pdxA (XF_0839), UniProt Q9PF39, EC 1.1.1.262
  4-(phosphooxy)-L-threonine + NAD(+) = 3-amino-2-oxopropyl phosphate + CO2 + NADH [RHEA:32275]
  Cofactors: Zn(2+), Mg(2+), Co(2+)
  Location: Cytoplasm
  Function: Catalyzes the NAD(P)-dependent oxidation of 4-(phosphooxy)-L-threonine (HTP) into 2-amino-3-oxo-4-(phosphooxy)butyric acid which spontaneously decarboxylates to form 3-amino-2-oxopropyl phosphate (AHAP).
  Evidence for the pathway: by sequence model
Step 5 of 5: Pyridoxine 5'-phosphate synthase, gene pdxJ (XF_0060), UniProt Q9PH84, EC 2.6.99.2
  3-amino-2-oxopropyl phosphate + 1-deoxy-D-xylulose 5-phosphate = pyridoxine 5'-phosphate + phosphate + 2 H2O + H(+) [RHEA:15265]
  Location: Cytoplasm
  Evidence for the pathway: by sequence model

Pathway: pyridoxine 5'-phosphate biosynthesis (cofactor biosynthesis) in Xylella fastidiosa (strain 9a5c).
